Reaction: H+ + NADPH + O2 + Coniferyl alcohol <-> H2O + NADP+ + 5-Hydroxyconiferyl alcohol (SABIO-RK)